Transcriptome Analysis of Atlantic Salmon (Salmo salar) Skin in Response to Sea Lice and Infectious Salmon Anemia Virus Co-Infection Under Different Experimental Functional Diets
Transcriptome Analysis of Atlantic Salmon (Salmo salar) Skin in Response to Sea Lice and Infectious Salmon Anemia Virus Co-Infection Under Different Experimental Functional Diets. Wenlong Cai, et al. Front Immunol. 2021;12:787033. PMC8763012, F3

The ClueGO based enriched gene ontology (GO) terms and pathway identified from genes differently experessed in four experimental diets (A) 0.3% FA+IS, (B) 1% FAω3, (C) 1% FAω6, and (D) 0.3% FA of pre-infected group of samples. The shape size shows the GO terms and pathway significance (larger shape (e.g. circle, square) = higher significance). The shape depicts database source i.e., GO biological process (circle), GO cellular component (hexagon), GO molecular function (parallelogram), and KEGG pathways (square). The statistics of representative GO terms or pathways are tabulated in .
